Pathway figure: Identification of compounds that modulate retinol signaling using a cell-based qHTS assay
Paper: Identification of compounds that modulate retinol signaling using a cell-based qHTS assay. Yanling Chen, et al. Toxicol In Vitro. ;32:287-296. PMC4779714, Figure 4
Candidate Homo sapiens genes, from OCR of the figure and alias matching: SYK, SRC, STAT3

Caption: Diagram is drawn based on published literatures. Pathway crosstalk and the regulatory effects on each other are shown as arrows to indicate activation or inhibition. Dashed lines indicate that further mechanistic studies are required to prove direct compound action on the RSP.
